Curated chemical-gene interactions, Comparative Toxicogenomics Database
Organism: Mus musculus

The compound results in increased expression of mRNA:
- Akt3, Amh, Inhbb (PMID 20951798)
- MIR133A1, Mir133b, Mir206 (PMID 20808432)
- Med1, Myh7 (PMID 30769017)

The compound results in decreased expression of protein:
- Ar, Cdkn1b, Cyp11a1, Nr5a1, Pcna, Star (PMID 29578053)

The compound results in decreased expression of mRNA:
- Atp2a2, Myh6 (PMID 30769017)
- Syn1, Syp (PMID 27413119)

The compound results in increased expression of protein:
- Med1, Med13 (PMID 30769017)
- Srxn1 (PMID 27358234)

Interactions in context:
- [the compound co-treated with Iodine deficiency] results in decreased expression of ABCA4 mRNA (PMID 36706583)
- [the compound co-treated with Iodine deficiency] results in decreased expression of ABCC6 mRNA (PMID 36706583)
- [the compound co-treated with Iodine deficiency] results in decreased expression of ACOX2 mRNA (PMID 36706583)
- [the compound co-treated with Iodine deficiency] results in decreased expression of ACTA2 mRNA (PMID 36706583)
- [the compound co-treated with Iodine deficiency] results in increased expression of ADAMTS19 mRNA (PMID 36706583)
- [the compound co-treated with Iodine deficiency] results in decreased expression of ADRB3 mRNA (PMID 36706583)
- AKT1 protein affects the susceptibility to the compound (PMID 20951798)
- AKT1 protein mutant form promotes the reaction [the compound results in increased expression of AMH mRNA] (PMID 20951798)
- AKT1 protein mutant form promotes the reaction [the compound results in increased expression of INHBB mRNA] (PMID 20951798)
- [the compound co-treated with Iodine deficiency] results in decreased expression of ALDH1A1 mRNA (PMID 36706583)
- [the compound co-treated with Iodine deficiency] results in decreased expression of ANGPTL2 mRNA (PMID 36706583)
- [the compound co-treated with Iodine deficiency] results in increased expression of ANXA8 mRNA (PMID 36706583)
- [the compound co-treated with Iodine deficiency] results in decreased expression of APOBEC1 mRNA (PMID 36706583)
- [the compound co-treated with Iodine deficiency] results in decreased expression of AQP1 mRNA (PMID 36706583)
- [the compound co-treated with Iodine deficiency] results in decreased expression of ART3 mRNA (PMID 36706583)
- [the compound co-treated with Iodine deficiency] results in decreased expression of C1QTNF2 mRNA (PMID 36706583)
- [the compound co-treated with Iodine deficiency] results in decreased expression of CALML4 mRNA (PMID 36706583)
- [the compound co-treated with Iodine deficiency] results in decreased expression of CBR2 mRNA (PMID 36706583)
- [the compound co-treated with Iodine deficiency] results in decreased expression of CCK mRNA (PMID 36706583)
- [the compound co-treated with Iodine deficiency] results in increased expression of CCL28 mRNA (PMID 36706583)
- [the compound co-treated with Iodine deficiency] results in increased expression of CCL3 mRNA (PMID 36706583)
- [the compound co-treated with Iodine deficiency] results in decreased expression of CCN2 mRNA (PMID 36706583)
- [the compound co-treated with Iodine deficiency] results in decreased expression of CD79A mRNA (PMID 36706583)
- [the compound co-treated with Iodine deficiency] results in decreased expression of CDCP3 mRNA (PMID 36706583)
- [the compound co-treated with Iodine deficiency] results in increased expression of CDH23 mRNA (PMID 36706583)
- [the compound co-treated with Iodine deficiency] results in decreased expression of CDH3 mRNA (PMID 36706583)
- [the compound co-treated with Iodine deficiency] results in increased expression of CEACAM10 mRNA (PMID 36706583)
- [the compound co-treated with Iodine deficiency] results in decreased expression of CIBAR2 mRNA (PMID 36706583)
- [the compound co-treated with Iodine deficiency] results in decreased expression of CLDN2 mRNA (PMID 36706583)
- [the compound co-treated with Iodine deficiency] results in increased expression of CLEC7A mRNA (PMID 36706583)
- [the compound co-treated with Iodine deficiency] results in decreased expression of COL24A1 mRNA (PMID 36706583)
- [the compound co-treated with Iodine deficiency] results in decreased expression of COL4A3 mRNA (PMID 36706583)
- [the compound co-treated with Iodine deficiency] results in decreased expression of COL8A1 mRNA (PMID 36706583)
- [the compound co-treated with Iodine deficiency] results in increased expression of COLQ mRNA (PMID 36706583)
- [the compound co-treated with Iodine deficiency] results in decreased expression of CORT mRNA (PMID 36706583)
- [the compound co-treated with Iodine deficiency] results in decreased expression of CPLX3 mRNA (PMID 36706583)
- [the compound co-treated with Iodine deficiency] results in decreased expression of CPZ mRNA (PMID 36706583)
- [the compound co-treated with Iodine deficiency] results in increased expression of CRHR2 mRNA (PMID 36706583)
- [the compound co-treated with Iodine deficiency] results in decreased expression of CRYGN mRNA (PMID 36706583)
- [the compound co-treated with Iodine deficiency] results in decreased expression of CWH43 mRNA (PMID 36706583)
- [the compound co-treated with Iodine deficiency] results in decreased expression of CYP11A1 mRNA (PMID 36706583)
- [the compound co-treated with Iodine deficiency] results in decreased expression of CYP19A1 mRNA (PMID 36706583)
- [Iodine deficiency co-treated with the compound] results in increased expression of CYP2B10 mRNA (PMID 22503787)
- [the compound co-treated with Iodine deficiency] results in decreased expression of CYP2F2 mRNA (PMID 36706583)
- [Iodine deficiency co-treated with the compound] results in decreased expression of CYP3A11 mRNA (PMID 22503787)
- NR1I3 protein affects the reaction [[Iodine deficiency co-treated with the compound] results in decreased expression of CYP3A11 mRNA] (PMID 22503787)
- [the compound co-treated with Iodine deficiency] results in decreased expression of DEPP1 mRNA (PMID 36706583)
- [the compound co-treated with Iodine deficiency] results in decreased expression of DIO3 mRNA (PMID 36706583)
- [the compound co-treated with Iodine deficiency] results in decreased expression of DIO3OS mRNA (PMID 36706583)
- [the compound co-treated with Iodine deficiency] results in decreased expression of DMKN mRNA (PMID 36706583)
- [the compound co-treated with Iodine deficiency] results in decreased expression of DMRT2 mRNA (PMID 36706583)
- [the compound co-treated with Iodine deficiency] results in decreased expression of DRD3 mRNA (PMID 36706583)
- [the compound co-treated with Iodine deficiency] results in decreased expression of DSC3 mRNA (PMID 36706583)
- [the compound co-treated with Iodine deficiency] results in decreased expression of DTHD1 mRNA (PMID 36706583)
- [the compound co-treated with Iodine deficiency] results in increased expression of EDARADD mRNA (PMID 36706583)
- [the compound co-treated with Iodine deficiency] results in decreased expression of EDN3 mRNA (PMID 36706583)
- [the compound co-treated with Iodine deficiency] results in decreased expression of EMX1 mRNA (PMID 36706583)
- [the compound co-treated with Iodine deficiency] results in decreased expression of ENPP2 mRNA (PMID 36706583)
- [the compound co-treated with Iodine deficiency] results in decreased expression of EPN3 mRNA (PMID 36706583)
- [the compound co-treated with Iodine deficiency] results in decreased expression of F5 mRNA (PMID 36706583)
- [the compound co-treated with Iodine deficiency] results in decreased expression of FAM166C mRNA (PMID 36706583)
- [the compound co-treated with Iodine deficiency] results in decreased expression of FAM180A mRNA (PMID 36706583)
- [the compound co-treated with Iodine deficiency] results in decreased expression of FAP mRNA (PMID 36706583)
- [the compound co-treated with Iodine deficiency] results in decreased expression of FAT2 mRNA (PMID 36706583)
- [the compound co-treated with Iodine deficiency] results in increased expression of FBN2 mRNA (PMID 36706583)
- [the compound co-treated with Iodine deficiency] results in decreased expression of FBXL22 mRNA (PMID 36706583)
- [the compound co-treated with Iodine deficiency] results in decreased expression of FEZF2 mRNA (PMID 36706583)
- [the compound co-treated with Iodine deficiency] results in decreased expression of FGF7 mRNA (PMID 36706583)
- [the compound co-treated with Iodine deficiency] results in decreased expression of FOLR1 mRNA (PMID 36706583)
- [the compound co-treated with Iodine deficiency] results in increased expression of FRMD7 mRNA (PMID 36706583)
- [the compound co-treated with Iodine deficiency] results in decreased expression of GBP3 mRNA (PMID 36706583)
- [the compound co-treated with Iodine deficiency] results in decreased expression of GJB6 mRNA (PMID 36706583)
- [the compound co-treated with Iodine deficiency] results in decreased expression of GKN3 mRNA (PMID 36706583)
- [the compound co-treated with Iodine deficiency] results in decreased expression of GLI1 mRNA (PMID 36706583)
- [the compound co-treated with Iodine deficiency] results in decreased expression of GLS2 mRNA (PMID 36706583)
- [the compound co-treated with Iodine deficiency] results in decreased expression of GYPA mRNA (PMID 36706583)
- [the compound co-treated with Iodine deficiency] results in decreased expression of H2-Q2 mRNA (PMID 36706583)
- [the compound co-treated with Iodine deficiency] results in decreased expression of H4C8 mRNA (PMID 36706583)
- [the compound co-treated with Iodine deficiency] results in decreased expression of HDC mRNA (PMID 36706583)
- [the compound co-treated with Iodine deficiency] results in decreased expression of HHATL mRNA (PMID 36706583)
- [the compound co-treated with Iodine deficiency] results in decreased expression of HKDC1 mRNA (PMID 36706583)
- [the compound co-treated with Iodine deficiency] results in decreased expression of HSD11B1 mRNA (PMID 36706583)
- [the compound co-treated with Iodine deficiency] results in increased expression of IBSP mRNA (PMID 36706583)
- [the compound co-treated with Iodine deficiency] results in decreased expression of IGFBP6 mRNA (PMID 36706583)
- [the compound co-treated with Iodine deficiency] results in decreased expression of IMPG1 mRNA (PMID 36706583)
- [the compound co-treated with Iodine deficiency] results in decreased expression of IRX5 mRNA (PMID 36706583)
- [the compound co-treated with Iodine deficiency] results in decreased expression of ISG20 mRNA (PMID 36706583)
- [the compound co-treated with Iodine deficiency] results in decreased expression of ITIH3 mRNA (PMID 36706583)
- [the compound co-treated with Iodine deficiency] results in decreased expression of KCNE2 mRNA (PMID 36706583)
- [the compound co-treated with Iodine deficiency] results in decreased expression of KCNJ10 mRNA (PMID 36706583)
- [the compound co-treated with Iodine deficiency] results in decreased expression of KCNJ13 mRNA (PMID 36706583)
- [the compound co-treated with Iodine deficiency] results in decreased expression of KL mRNA (PMID 36706583)
- [the compound co-treated with Iodine deficiency] results in decreased expression of KLHL1 mRNA (PMID 36706583)
- [the compound co-treated with Iodine deficiency] results in decreased expression of LBP mRNA (PMID 36706583)
- [the compound co-treated with Iodine deficiency] results in increased expression of LEMD1 mRNA (PMID 36706583)
- [the compound co-treated with Iodine deficiency] results in increased expression of LGR5 mRNA (PMID 36706583)
- [the compound co-treated with Iodine deficiency] results in increased expression of LNCPPARA mRNA (PMID 36706583)
- [the compound co-treated with Iodine deficiency] results in decreased expression of LOXL1 mRNA (PMID 36706583)
- [Iodine deficiency co-treated with the compound] results in decreased expression of LRP1 protein (PMID 23517243)
- Triiodothyronine inhibits the reaction [[Iodine deficiency co-treated with the compound] results in decreased expression of LRP1 protein] (PMID 23517243)
- [the compound co-treated with Iodine deficiency] results in decreased expression of LRP2 mRNA (PMID 36706583)
- [the compound co-treated with Iodine deficiency] results in decreased expression of LY6A mRNA (PMID 36706583)
- [the compound co-treated with Iodine deficiency] results in decreased expression of LY6C1 mRNA (PMID 36706583)
- [the compound co-treated with Iodine deficiency] results in increased expression of MC3R mRNA (PMID 36706583)
- [the compound co-treated with Iodine deficiency] results in decreased expression of MFAP4 mRNA (PMID 36706583)
- [the compound co-treated with Iodine deficiency] results in decreased expression of MFRP mRNA (PMID 36706583)
- [the compound co-treated with Iodine deficiency] results in decreased expression of MGP mRNA (PMID 36706583)
- [the compound co-treated with Iodine deficiency] results in decreased expression of MISP3 mRNA (PMID 36706583)
- [the compound co-treated with Iodine deficiency] results in decreased expression of MSX1 mRNA (PMID 36706583)
- [the compound co-treated with Iodine deficiency] results in decreased expression of MYBPC3 mRNA (PMID 36706583)
- [the compound co-treated with Iodine deficiency] results in decreased expression of MYH3 mRNA (PMID 36706583)
- [the compound co-treated with Iodine deficiency] results in decreased expression of MYL4 mRNA (PMID 36706583)
- [the compound co-treated with Iodine deficiency] results in increased expression of MYOT mRNA (PMID 36706583)
- [the compound co-treated with Iodine deficiency] results in decreased expression of NDNF mRNA (PMID 36706583)
- [the compound co-treated with Iodine deficiency] results in decreased expression of NECAB3 mRNA (PMID 36706583)
- [the compound co-treated with Iodine deficiency] results in decreased expression of NEUROD1 mRNA (PMID 36706583)
- [the compound co-treated with Iodine deficiency] results in decreased expression of NEUROD2 mRNA (PMID 36706583)
- [the compound co-treated with Iodine deficiency] results in decreased expression of NEUROD6 mRNA (PMID 36706583)
- [the compound co-treated with Iodine deficiency] results in decreased expression of NEUROG2 mRNA (PMID 36706583)
- [the compound co-treated with Iodine deficiency] results in decreased expression of NGP mRNA (PMID 36706583)
- [the compound co-treated with Iodine deficiency] results in increased expression of NPCD mRNA (PMID 36706583)
- [the compound co-treated with Iodine deficiency] results in decreased expression of NPPC mRNA (PMID 36706583)
- [the compound co-treated with Iodine deficiency] results in decreased expression of NPTX1 mRNA (PMID 36706583)
- [the compound co-treated with Iodine deficiency] results in decreased expression of NR4A3 mRNA (PMID 36706583)
- [the compound co-treated with Iodine deficiency] results in decreased expression of NRGN mRNA (PMID 36706583)
- [the compound co-treated with Iodine deficiency] results in decreased expression of NUP62CL mRNA (PMID 36706583)
- [the compound co-treated with Iodine deficiency] results in decreased expression of NXPH3 mRNA (PMID 36706583)
- [the compound co-treated with Iodine deficiency] results in increased expression of OPTC mRNA (PMID 36706583)
- [the compound co-treated with Iodine deficiency] results in increased expression of OTOGL mRNA (PMID 36706583)
- [the compound co-treated with Iodine deficiency] results in decreased expression of PADI6 mRNA (PMID 36706583)
- [the compound co-treated with Iodine deficiency] results in decreased expression of PAQR5 mRNA (PMID 36706583)
- [the compound co-treated with Iodine deficiency] results in decreased expression of PAQR6 mRNA (PMID 36706583)
- [the compound co-treated with Iodine deficiency] results in increased expression of PCDHB1 mRNA (PMID 36706583)
- [the compound co-treated with Iodine deficiency] results in decreased expression of PLA2G5 mRNA (PMID 36706583)
- [the compound co-treated with Iodine deficiency] results in increased expression of PLCXD3 mRNA (PMID 36706583)
- [the compound co-treated with Iodine deficiency] results in decreased expression of PLSCR2 mRNA (PMID 36706583)
- [the compound co-treated with Iodine deficiency] results in decreased expression of PRDM8 mRNA (PMID 36706583)
- [the compound co-treated with Iodine deficiency] results in increased expression of PRICKLE4 mRNA (PMID 36706583)
- [the compound co-treated with Iodine deficiency] results in increased expression of PROKR2 mRNA (PMID 36706583)
- [the compound co-treated with Iodine deficiency] results in decreased expression of PRR29 mRNA (PMID 36706583)
- [the compound co-treated with Iodine deficiency] results in decreased expression of PRR32 mRNA (PMID 36706583)
- [the compound co-treated with Iodine deficiency] results in decreased expression of PRSS12 mRNA (PMID 36706583)
- [the compound co-treated with Iodine deficiency] results in increased expression of PTPRQ mRNA (PMID 36706583)
- [the compound co-treated with Iodine deficiency] results in decreased expression of RASD2 mRNA (PMID 36706583)
- [the compound co-treated with Iodine deficiency] results in decreased expression of RASL10A mRNA (PMID 36706583)
- [the compound co-treated with Iodine deficiency] results in decreased expression of RBP2 mRNA (PMID 36706583)
- [the compound co-treated with Iodine deficiency] results in decreased expression of ROBO3 mRNA (PMID 36706583)
- [the compound co-treated with Iodine deficiency] results in decreased expression of RP1 mRNA (PMID 36706583)
- [the compound co-treated with Iodine deficiency] results in decreased expression of RSPO2 mRNA (PMID 36706583)
- [the compound co-treated with Iodine deficiency] results in decreased expression of RTN4RL2 mRNA (PMID 36706583)
- [the compound co-treated with Iodine deficiency] results in increased expression of RXFP3 mRNA (PMID 36706583)
- [the compound co-treated with Iodine deficiency] results in decreased expression of S100A8 mRNA (PMID 36706583)
- [the compound co-treated with Iodine deficiency] results in decreased expression of S100A9 mRNA (PMID 36706583)
- [the compound co-treated with Iodine deficiency] results in decreased expression of SATB2 mRNA (PMID 36706583)
- [the compound co-treated with Iodine deficiency] results in decreased expression of SCARA5 mRNA (PMID 36706583)
- [the compound co-treated with Iodine deficiency] results in decreased expression of SCD1 mRNA (PMID 36706583)
- [the compound co-treated with Iodine deficiency] results in increased expression of SCN9A mRNA (PMID 36706583)
- [the compound co-treated with Iodine deficiency] results in decreased expression of SEBOX mRNA (PMID 36706583)
- [the compound co-treated with Iodine deficiency] results in decreased expression of SEC14L4 mRNA (PMID 36706583)
- [the compound co-treated with Iodine deficiency] results in decreased expression of SEMA3C mRNA (PMID 36706583)
- [the compound co-treated with Iodine deficiency] results in decreased expression of SEMA7A mRNA (PMID 36706583)
- [the compound co-treated with Iodine deficiency] results in increased expression of SFRP2 mRNA (PMID 36706583)
- [the compound co-treated with Iodine deficiency] results in decreased expression of SFRP5 mRNA (PMID 36706583)
- [the compound co-treated with Iodine deficiency] results in decreased expression of SGPP2 mRNA (PMID 36706583)
- [the compound co-treated with Iodine deficiency] results in decreased expression of SIX2 mRNA (PMID 36706583)
- [the compound co-treated with Iodine deficiency] results in decreased expression of SLC13A4 mRNA (PMID 36706583)
- [the compound co-treated with Iodine deficiency] results in decreased expression of SLC17A7 mRNA (PMID 36706583)
- [the compound co-treated with Iodine deficiency] results in decreased expression of SLC22A3 mRNA (PMID 36706583)
- [the compound co-treated with Iodine deficiency] results in decreased expression of SLC22A6 mRNA (PMID 36706583)
- [the compound co-treated with Iodine deficiency] results in decreased expression of SLC26A10 mRNA (PMID 36706583)
- [the compound co-treated with Iodine deficiency] results in decreased expression of SLC26A3 mRNA (PMID 36706583)
- [the compound co-treated with Iodine deficiency] results in increased expression of SLC27A6 mRNA (PMID 36706583)
- [the compound co-treated with Iodine deficiency] results in decreased expression of SLC47A1 mRNA (PMID 36706583)
- [the compound co-treated with Iodine deficiency] results in decreased expression of SLC4A5 mRNA (PMID 36706583)
- [the compound co-treated with Iodine deficiency] results in decreased expression of SNED1 mRNA (PMID 36706583)
- SOA gene polymorphism affects the susceptibility to the compound (PMID 9402622)
- [the compound co-treated with Iodine deficiency] results in decreased expression of SOSTDC1 mRNA (PMID 36706583)
- [the compound co-treated with Iodine deficiency] results in decreased expression of SOWAHB mRNA (PMID 36706583)
- [the compound co-treated with Iodine deficiency] results in decreased expression of SPO11 mRNA (PMID 36706583)
- [the compound co-treated with Iodine deficiency] results in decreased expression of SPTLC3 mRNA (PMID 36706583)
- [the compound co-treated with Iodine deficiency] results in decreased expression of SRL mRNA (PMID 36706583)
- [the compound co-treated with Iodine deficiency] results in increased expression of STAC mRNA (PMID 36706583)
- [the compound co-treated with Iodine deficiency] results in decreased expression of STOML3 mRNA (PMID 36706583)
- [the compound co-treated with Iodine deficiency] results in increased expression of STRC mRNA (PMID 36706583)
- [the compound co-treated with Iodine deficiency] results in increased expression of STYXL2 mRNA (PMID 36706583)
- [the compound co-treated with Iodine deficiency] results in decreased expression of TBR1 mRNA (PMID 36706583)
- [the compound co-treated with Iodine deficiency] results in decreased expression of TEKT3 mRNA (PMID 36706583)
- [the compound co-treated with Iodine deficiency] results in decreased expression of TGTP1 mRNA (PMID 36706583)
- [the compound co-treated with Iodine deficiency] results in decreased expression of THBS1 mRNA (PMID 36706583)
- [the compound co-treated with Iodine deficiency] results in increased expression of TLR1 mRNA (PMID 36706583)
- [the compound co-treated with Iodine deficiency] results in increased expression of TLR5 mRNA (PMID 36706583)
- [the compound co-treated with Iodine deficiency] results in decreased expression of TMEM252 mRNA (PMID 36706583)
- [the compound co-treated with Iodine deficiency] results in decreased expression of TMEM72 mRNA (PMID 36706583)
- [the compound co-treated with Iodine deficiency] results in increased expression of TMEM82 mRNA (PMID 36706583)
- [the compound co-treated with Iodine deficiency] results in decreased expression of TNNT1 mRNA (PMID 36706583)
- [the compound co-treated with Iodine deficiency] results in increased expression of TNXB mRNA (PMID 36706583)
- [the compound co-treated with Iodine deficiency] results in decreased expression of TRABD2B mRNA (PMID 36706583)
- [the compound co-treated with Iodine deficiency] results in decreased expression of TRAF1 mRNA (PMID 36706583)
- [the compound co-treated with Iodine deficiency] results in decreased expression of TRAF3IP2 mRNA (PMID 36706583)
- [the compound co-treated with Iodine deficiency] results in decreased expression of TRBC2 mRNA (PMID 36706583)
- [the compound co-treated with Iodine deficiency] results in decreased expression of TRP63 mRNA (PMID 36706583)
- [the compound co-treated with Iodine deficiency] results in decreased expression of TTR mRNA (PMID 36706583)
- [the compound co-treated with Iodine deficiency] results in decreased expression of TUBA8 mRNA (PMID 36706583)
- [the compound co-treated with Iodine deficiency] results in decreased expression of UCKL1OS mRNA (PMID 36706583)
- [the compound co-treated with Iodine deficiency] results in decreased expression of UCMA mRNA (PMID 36706583)
- [the compound co-treated with Iodine deficiency] results in decreased expression of UNC5CL mRNA (PMID 36706583)
- [the compound co-treated with Iodine deficiency] results in decreased expression of UOX mRNA (PMID 36706583)
- [the compound co-treated with Iodine deficiency] results in decreased expression of URAH mRNA (PMID 36706583)
- [the compound co-treated with Iodine deficiency] results in decreased expression of USH1C mRNA (PMID 36706583)
- [the compound co-treated with Iodine deficiency] results in decreased expression of USH1G mRNA (PMID 36706583)
- [the compound co-treated with Iodine deficiency] results in decreased expression of VIP mRNA (PMID 36706583)
- [the compound co-treated with Iodine deficiency] results in decreased expression of WNT9A mRNA (PMID 36706583)
- [the compound co-treated with Iodine deficiency] results in increased expression of YY2 mRNA (PMID 36706583)

Effects on cell and tissue processes:
- the compound results in decreased 3beta-hydroxysteroid dehydrogenase activity, in Testis (PMID 29578053)
- the compound results in decreased cell population proliferation, in Testis, Leydig Cells (PMID 29578053)
- the compound results in increased cell population proliferation, in Sertoli Cells (PMID 7531505)
- [[Iodine deficiency co-treated with the compound] affects cholesterol metabolic process] which results in increased abundance of Cholesterol, in Serum (PMID 23517243)
- Triiodothyronine inhibits the reaction [[[Iodine deficiency co-treated with the compound] affects cholesterol metabolic process] which results in increased abundance of Cholesterol], in Serum (PMID 23517243)
- the compound results in decreased estradiol 17-beta-dehydrogenase activity, in Testis (PMID 29578053)
- the compound results in decreased germ cell proliferation, in Testis (PMID 29578053)
- the compound affects male gonad development, in Testis, Seminiferous Tubules (PMID 29578053)
- the compound results in increased negative regulation of heart rate, in Heart (PMID 30769017)
- the compound affects olfactory behavior (PMID 36706583)
- the compound results in increased positive regulation of cytosolic calcium ion concentration, in Olfactory Pathways, Ganglia, Sensory, Neurons (PMID 29347925)
- the compound results in increased positive regulation of cytosolic calcium ion concentration, in Enteroendocrine Cells, Cell Line, Tumor (PMID 29347925)
- the compound results in increased positive regulation of sensory perception of bitter taste (PMID 29347925)
- the compound results in decreased testosterone biosynthetic process, in Testis (PMID 29578053)
- the compound results in decreased testosterone secretion, in Serum (PMID 29578053)

Compound: Propylthiouracil (MeSH D011441)
